p-tert-amylphenol
Danio rerio, Comparative Toxicogenomics Database, MeSH C019566

Interactions in context:
- p-tert-amylphenol inhibits the reaction [[6-fluorotestosterone co-treated with Norgestrel] binds to and results in increased activity of AR protein] (PMID 33049310)
- p-tert-amylphenol binds to and results in increased activity of ESR1 protein (PMID 33049310)
- p-tert-amylphenol binds to and results in increased activity of ESR2A protein (PMID 33049310)
- p-tert-amylphenol binds to and results in increased activity of ESR2B protein (PMID 33049310)
- p-tert-amylphenol binds to and results in increased activity of PPARG protein (PMID 33049310)
- p-tert-amylphenol binds to and affects the activity of THRAA protein (PMID 33049310)
- p-tert-amylphenol binds to and affects the activity of THRB protein (PMID 33049310)

Effects on cell and tissue processes:
- p-tert-amylphenol results in decreased notochord morphogenesis, in Notochord (PMID 24136191)
